Organism: Mus musculus

Receptors in cell-cell communication lists:
- Cysltr1 (Cysteinyl leukotriene receptor 1): listed by MEBOCOST; metabolite receptor
- Fpr-rs3 (Formyl peptide receptor-related sequence 3): listed by MEBOCOST; metabolite receptor
- Fpr-rs4 (Formyl peptide receptor-related sequence 4): listed by MEBOCOST; metabolite receptor
- Fpr-rs6 (Formyl peptide receptor-related sequence 6): listed by MEBOCOST; metabolite receptor
- Fpr2 (Formyl peptide receptor 2): listed by MEBOCOST; metabolite receptor
- Fpr3: listed by MEBOCOST; metabolite receptor

Ligand: 15-Epi-lipoxin A4